Reaction: H+ + NADPH + Malondialdehyde <-> NADP+ + 3-Hydroxypropanal (SABIO-RK)

Arabidopsis thaliana: With NAD(+) or NADP(+) as acceptor (EC 1.1.1), AKR4C9 (Q0PGJ6). Source: Characterization of two novel aldo-keto reductases from Arabidopsis: expression patterns, broad substrate specificity, and an open active-site structure suggest a role in toxicant metabolism following stress (PMID 19616008).
  - NADPH + H+ + Malondialdehyde => NADP+ + 3-Hydroxypropanal; rate law Michaelis-Menten; recombinant; pH 7, 25 °C; kcat/Km(Malondialdehyde) 4.833 M^-1 s^-1, Km(Malondialdehyde) 5.1e-05 ± 3.6e-06 M, kcat 0.25 ± 0.03333 s^-1, concentration(NADPH) 0.00015 M
Bos taurus: aldehyde reductase (EC 1.1.1.21).
  - NADPH + H+ + Malondialdehyde => 3-Hydroxypropanal + NADP+; rate law Sequential ordered Bi Bi; recombinant; pH 6.2, 37 °C; Km(NADPH) 8.2e-06 ± 1e-06 M, kcat 0.13 s^-1, Vmax 3.167e-06 mol s^-1 g^-1, kcat/Km(Malondialdehyde) 520 M^-1 s^-1, Kd(NADPH) 5.41e-06 ± 5e-07 M, Km(Malondialdehyde) 0.00025 M, concentration(NADPH) 0 to 5e-05 M